# O1a-O2a:*-C8y:C1y-C1y
KEGG reaction class RC00714 (atom-type changes at the reaction centre, the different atoms and the matched atoms)

[Substrate-product pairs]
D-Glucose / Coniferin
D-Glucose / Syringin
D-Glucose / 4-(beta-D-Glucosyloxy)benzoate
D-Glucose / cis-beta-D-Glucosyl-2-hydroxycinnamate
D-Glucose / 4-Hydroxycinnamyl alcohol 4-D-glucoside
D-Glucuronate / Luteolin 7-O-[beta-D-glucuronosyl-(1->2)-beta-D-glucuronide]-4'-O-beta-D-glucuronide
D-Glucuronate / Baicalin
D-Glucuronate / SN38 glucuronide
L-Rhamnose / Quercitrin
beta-D-Glucose 6-phosphate / Arbutin 6-phosphate
beta-D-Glucose 6-phosphate / Salicin 6-phosphate
Rutinose / Hesperidin

[Reactions]
Quercitrin + H2O <=> L-Rhamnose + Quercetin (R02436)
Coniferin + H2O <=> Coniferyl alcohol + D-Glucose (R02595)
Syringin + H2O <=> Sinapyl alcohol + D-Glucose (R03604)
4-Hydroxycinnamyl alcohol 4-D-glucoside + H2O <=> 4-Coumaryl alcohol + D-Glucose (R04006)
cis-beta-D-Glucosyl-2-hydroxycinnamate + H2O <=> cis-2-Hydroxycinnamate + D-Glucose (R04998)
Arbutin 6-phosphate + H2O <=> Hydroquinone + beta-D-Glucose 6-phosphate (R05133)
Salicin 6-phosphate + H2O <=> Salicyl alcohol + beta-D-Glucose 6-phosphate (R05134)
Luteolin 7-O-[beta-D-glucuronosyl-(1->2)-beta-D-glucuronide]-4'-O-beta-D-glucuronide + H2O <=> Luteolin 7-O-[beta-D-glucuronosyl-(1->2)-beta-D-glucuronide] + D-Glucuronate (R08127)
SN38 glucuronide + H2O <=> SN-38 + D-Glucuronate (R08260)
4-(beta-D-Glucosyloxy)benzoate + H2O <=> 4-Hydroxybenzoate + D-Glucose (R09039)
Baicalin + H2O <=> Baicalein + D-Glucuronate (R09533)
Hesperidin + H2O <=> Hesperetin + Rutinose (R09534)

[Pathways]
Glycolysis / Gluconeogenesis (rn00010)

[Orthologs]
beta-glucosidase [EC:3.2.1.21] (K01188)
beta-glucuronidase [EC:3.2.1.31] (K01195)
6-phospho-beta-glucosidase [EC:3.2.1.86] (K01222)
6-phospho-beta-glucosidase [EC:3.2.1.86] (K01223)
beta-glucosidase [EC:3.2.1.21] (K05349)
beta-glucosidase [EC:3.2.1.21] (K05350)
coniferin beta-glucosidase [EC:3.2.1.126] (K28924)
